One subsystem of Ankrah2021 - Genome scale metabolic model of Drosophila gut microbe Acetobacter fabarum (BioModels MODEL2002040002), a genome-scale metabolic model of Acetobacter fabarum: 1 reaction and 3 genes.

- CoA + Palmitoyl-ACP (n-C16:0ACP) ⇌ acyl carrier protein + Palmitoyl-CoA (n-C16:0CoA) in the cytoplasm. PMTCOATA (EC 2.3.1.39), encoded by HK20_04920 or HK20_06735 or HK20_01375.

Genes: HK20_04920, HK20_06735, HK20_01375

Subsystem: Fatty acid synthesis